BYE1 regulon
Saccharomyces cerevisiae S288c, YEASTRACT+

Systematic name: YKL005C
Product: Bye1p
Targets: 129 genes: 0 with DNA binding evidence, 129 with expression evidence, 0 with both
Sign: positive means that the factor raises the gene's expression

Microarray analysis - WT vs TF Deletion (indirect evidence; Reimand 2010, PMID 20385592). Strain BY4741; S288C; R1158. Condition: Standard YPD conditions Dataset ewxtracted from The Longhorn Array Database (LAD). Transcription factor gene deletion. Genes positively regulated (83):
YBR089W, OPY1, CKS1, MRPS9, GPX2, TSC10, ABP1, RTN2, PCL2, ARP2, GCV1, BMH2, KIN1, INM2, VHR2, YER152C, TIM21, ARG4, RPN10, UBP7, AYR1, AGE2, DSN1, ASF1, NNF1,
BAT2, DBR1, PHD1, CAP1, BYE1, MET14, YKR012C, PRY2, PTR2, COF1, HIF1, RTT109, PSR2, MLO50, GIS3, YLR101C, ASP3-1, ASP3-2, ASP3-3, ASP3-4, TOS4, CPR6, CAR2, YOX1, ABF2,
FDO1, SPT21, GCV2, CLN1, DSK2, PRE5, RFA2, ZIM17, TOS6, PCL1, FMP41, MIC27, OCA1, RHO2, YNL089C, MCH4, CSI2, WHI2, CDC21, WTM1, GNT1, FRT1, VTS1, SCP1, CLN2,
BBP1, SVS1, ALD6, SWI1, GCV3, APL3, ETR1, KAR2

Microarray analysis - WT vs TF Deletion (indirect evidence; Reimand 2010, PMID 20385592). Strain BY4741; S288C; R1158. Condition: Standard YPD conditions Dataset ewxtracted from The Longhorn Array Database (LAD). Transcription factor gene deletion. Genes negatively regulated (46):
MEC1, AAG1, HTL1, HSP30, STP4, BSC1, OMS1, SIT1, ZRT1, OLE1, TPO2, YGR139W, RIE1, YHR217C, NRE1, SFK1, TIS11, YLR297W, YLR374C, STP3, HMG1, MSS1, RCH1, FET3, YMR103C,
YPK2, NDE1, YMR181C, BOR1, AAH1, AQR1, ARE2, FRE4, ENB1, IZH4, IZH2, ECM3, HRK1, FRE3, FRE5, YDC1, CIP1, YRO2, ECM2, NET1, YPL060C-A
